Insr (MGI:MGI:96575)
GO-CAM causal activity model. Organism: Mus musculus.

Annotated activities:
- Insr acts causally upstream of or within exocrine pancreas development (results in development of pancreas) [mutant phenotype: PMID 12101187]
- Insr acts causally upstream of or within positive regulation of mitotic nuclear division [mutant phenotype: PMID 23906066]
- Insr acts causally upstream of or within cellular response to growth factor stimulus (occurs in fibroblast) [direct assay: PMID 19744960]
- Insr acts causally upstream of or within male sex determination [mutant phenotype: PMID 14628051]
- Insr acts causally upstream of or within peptidyl-tyrosine autophosphorylation (occurs in heart) [direct assay: PMID 10100151]
- Insr acts causally upstream of or within epidermis development (results in development of epidermis) [mutant phenotype: PMID 23906066]
- Insr acts causally upstream of or within animal organ morphogenesis [mutant phenotype: PMID 12101187]
- Insr acts causally upstream of or within insulin receptor signaling pathway [mutant phenotype: PMID 12488434]
- Insr has protein binding; input Snx9 [physical interaction: PMID 12917015]
- Insr has protein binding; input Sh2b2 [physical interaction: PMID 10196204]
- Insr has protein binding; input Socs1 [physical interaction: PMID 15169905]
- Insr has protein binding; input Cav3; occurs in cell of skeletal muscle [physical interaction: PMID 16455755]
- Insr has protein binding; input Flot1; occurs in cell of skeletal muscle [physical interaction: PMID 16455755]
- Insr has protein binding; input Igf1 [physical interaction: PMID 22428016]
- Insr has protein binding; input Socs3 [physical interaction: PMID 15169905]
Other statements:
- Insr (located in caveola (part of fibroblast)) [direct assay: PMID 16513830]
- Insr (located in plasma membrane) [direct assay: PMID 14562105]
- Insr (part of signaling receptor complex) [sequence orthology: PMID 23382219]